MetaCyc pathway: D-serine degradation

3 reactions in ModelSEED biochemistry, ordered through shared intermediates.

1. rxn44493 | unnamed reaction | NH3 + Pyruvate => H2O + 2-iminopropanoate
2. rxn41492 | unnamed reaction | Dehydroalanine <=> 2-iminopropanoate | dG'0 0.0 +/- 0.0 kcal/mol (eQuilibrator)
3. rxn45458 | unnamed reaction | D-Serine <=> H2O + Dehydroalanine

Classes: D-Amino Acid Degradation; Other Amino Acid Degradation; Other Amino Acid Biosynthesis; Amino Acid Biosynthesis; Amino Acid Degradation; Degradation/Utilization/Assimilation

Contained in: D-serine metabolism